MNXR173604: L-glutamine:6'-dehydro-6'-oxoparomamine aminotransferase

Reaction: 6'-oxoparomamine (MNXM10352) + L-glutamine (MNXM37) = 2-oxoglutaramate (MNXM1091725) + neamine (MNXM12436)
Mass and charge balanced.
Compounds:
- 6'-oxoparomamine (MNXM10352; chebi:65016), C12H26N3O7, charge 3, SMILES [NH3+][C@H]1[C@@H](O[C@H]2[C@H](O)[C@@H](O)[C@H]([NH3+])C[C@@H]2[NH3+])O[C@H](C=O)[C@@H](O)[C@@H]1O
- L-glutamine (MNXM37; chebi:58359), C5H10N2O3, charge 0, SMILES NC(=O)CC[C@H]([NH3+])C(=O)[O-]
- 2-oxoglutaramate (MNXM1091725; chebi:16769), C5H6NO4, charge -1, SMILES NC(=O)CCC(=O)C(=O)[O-]
- neamine (MNXM12436; chebi:65076), C12H30N4O6, charge 4, SMILES [NH3+]C[C@H]1O[C@H](O[C@H]2[C@H](O)[C@@H](O)[C@H]([NH3+])C[C@@H]2[NH3+])[C@H]([NH3+])[C@@H](O)[C@@H]1O
EC numbers: 2.6.1.-

The same reaction in each source database:
- ModelSEED rxn15851 (L-glutamine:6'-dehydro-6'-oxoparomamine aminotransferase; R08897): L-Glutamine + 6'-Dehydro-6'-oxoparomamine = 2-Oxoglutaramate + Neamine
